A drug

[Properties]
Formula: C17H34O2
Exact mass: 270.2559
Mol weight: 270.45

[Efficacy]
Pharmaceutic aid (emollient)

Name of this drug: Isopropyl myristate (NF)
KEGG drug D02296
Also called: Estergel (TN)

[Cross-references]
CAS: 110-27-0
PubChem: 7849355
LigandBox: D02296
NIKKAJI: J10.110I
